Relations of Homo sapiens MAP3K15 in Comparative Toxicogenomics Database, through Pathway Commons
Gene-to-gene relations here were derived automatically, often by joining two papers through a shared chemical. They need not mean that one gene acts on the other.

MAP3K15 is affected by CGP 52608 [PMID 28238834]; aflatoxin B1 [PMID 30157460]; all-trans-retinoic acid [PMID 33167477]; aristolochic acid A [PMID 33212167]; benzo[a]pyrene [PMID 27901495, 30157460]; benzo[e]pyrene [PMID 30157460]; butanal [PMID 26079696]; methapyrilene [PMID 30157460]; triclosan [PMID 30510588]; tris(2-butoxyethyl) phosphate [PMID 29024780].
MAP3K15 is in a complex with RORA.